Pathway: heme A biosynthesis
Organism: Methylobacterium sp. (strain 4-46)

Class: Porphyrin-containing compound metabolism

Sub-pathway: heme A from heme O
Step 1 of 1: Heme A synthase, gene ctaA (M446_5367), UniProt B0UR12, EC 1.17.99.9
  Fe(II)-heme o + 2 A + H2O => Fe(II)-heme a + 2 AH2 [RHEA:63388]
  Cofactors: heme b
  Location: Cell membrane; Multi-pass membrane protein
  Function: Catalyzes the conversion of heme O to heme A by two successive hydroxylations of the methyl group at C8. The first hydroxylation forms heme I, the second hydroxylation results in an unstable dihydroxymethyl group, which spontaneously dehydrates, resulting in the formyl group of heme A.
  Evidence for the pathway: by sequence model
